Reaction: H2O + Linoleoylethanolamide <-> Ethanolamine + Linoleate (SABIO-RK)

Arabidopsis thaliana: fatty acid amide hydrolase (EC 3.5.1.99).
  H2O + Linoleoylethanolamide => Linoleate + Ethanolamine; rate law Michaelis-Menten; recombinant; pH 9, 30 °C; Km(Linoleoylethanolamide) 2.62e-05 M, concentration(unknown compound) 0.00125 mg/ml, kcat 0.26 s^-1, kcat/Km(Linoleoylethanolamide) 9900 M^-1 s^-1, concentration(Linoleoylethanolamide) 0 to 0.0005 M, Vmax 3.917e-06 mol s^-1 g^-1